5,7-dihydroxy-4,6-dimethylphthalide (cpd31542) in ModelSEED biochemistry

formula C10H10O4, charge 0, mass 194.187; SMILES Cc1c(O)c(C)c2c(c1O)C(=O)OC2; InChIKey OXMQYBQLAILBAF-UHFFFAOYSA-N

MetaCyc CPD-17317

Formed in:
- H+ + 4,6-dihydroxy-2-(hydroxymethyl)-3,5-dimethylbenzoate <=> H2O + 5,7-dihydroxy-4,6-dimethylphthalide (rxn46091)
Consumed in:
- Farnesyldiphosphate + 5,7-dihydroxy-4,6-dimethylphthalide <=> PPi + H+ + farnesyl-5,7-dihydroxy-4,6-dimethylphthalide (rxn43217)